Reaction: Oleate <-> Oleate (SABIO-RK)
MetaNetX Reaction: MNXR145830
Rhea Reaction: 33657

Escherichia coli: long-chain-fatty-acid---CoA ligase (EC 6.2.1.3). Source: Functional role of fatty acyl-coenzyme A synthetase in the transmembrane movement and activation of exogenous long-chain fatty acids. Amino acid residues within the ATP/AMP signature motif of Escherichia coli FadD are required for enzyme activity and fatty acid transport (PMID 12034706).
  - Oleate => Oleate
  - Oleate => Oleate; rate law Michaelis-Menten; recombinant; pH 7.5, 37 °C; concentration(Oleate) 1e-05 to 0.0001 M, Km(Oleate) 9.936e-05 M, Vmax 1.98e-08 mol s^-1 g^-1
Salmo salar:
  - Oleate => Oleate; rate law Michaelis-Menten; 12 °C; Km(Oleate) 4.637e-05 ± 5.8e-07 M